Possible Homo sapiens genes, matched automatically to the figure's text: EGFR, ATM, FOXO1, MYC, FADD, CASP8, BID, BAX, CASP9, CASP3

Caption: Network constructed based on []. Rectangle and diamond nodes represent signaling proteins and cell fates, respectively. Each activation interaction is denoted as a green edge with an arrow head and each inhibition interaction is represented by a red edge with a flat-head
Paper: Sig2GRN: a software tool linking signaling pathway with gene regulatory network for dynamic simulation. Fan Zhang, et al. BMC Syst Biol. 2016;10(Suppl 4):123. PMC5259907, Fig. 4
Pathway figure: Network constructed based on []
